Linezolid Action Pathway (SMP0126759, PW128363)

Organism: Homo sapiens
Category: Metabolite Pathway / Drug Action

Compounds and other labels in the diagram
Bacterial Ribosome; Linezolid

Summary
Linezolid is a synthetic antibiotic, also known as Zyvox and Zyvoxam used to treat gram-positive bacteria. Linezolid is absorbed after oral administration and travels to the bacterial cell, it binds to the bacterial 23S ribosomal RNA of the 50S subunit preventing the 70S complex that is needed for reproduction. Linezolid is metabolized to aminoethoxyacetic acid and hydroxyethyl glycine and metabolites through oxidation. When taking linezolid foods and supplements containing tyramine such as cheese, red wine, fava beans, pickled foods, cured foods and alcoholic beverages.

References
PMID 16857689, PMID 30969615, PMID 21434942